Dithiazanine
Homo sapiens, Comparative Toxicogenomics Database, MeSH D004225

Dithiazanine results in decreased activity of protein:
- KCNH2 (PMID 28551711)
